Lipoprotein biosynthesis (diacylglyceryl transfer) in Cupriavidus taiwanensis (strain DSM 17343 / BCRC 17206 / CCUG 44338 / CIP 107171 / LMG 19424 / R1) (Ralstonia taiwanensis (strain LMG 19424))

Class: Protein modification

Member: Phosphatidylglycerol--prolipoprotein diacylglyceryl transferase, gene lgt (RALTA_A2459), UniProt B3R646, EC 2.5.1.145
  L-cysteinyl-[prolipoprotein] + a 1,2-diacyl-sn-glycero-3-phospho-(1'-sn-glycerol) = an S-1,2-diacyl-sn-glyceryl-L-cysteinyl-[prolipoprotein] + sn-glycerol 1-phosphate + H(+) [RHEA:56712]
  Location: Cell inner membrane; Multi-pass membrane protein
  Function: Catalyzes the transfer of the diacylglyceryl group from phosphatidylglycerol to the sulfhydryl group of the N-terminal cysteine of a prolipoprotein, the first step in the formation of mature lipoproteins.
  Evidence for the pathway: by sequence model
